Reaction: androstan-3alpha,17beta-diol:NADP+ oxidoreductase
KEGG reaction R08963

Equation:
Androstan-3alpha,17beta-diol + NADP+ <=> Dihydrotestosterone + NADPH + H+

Compounds:
* NADPH (C00005, C21H30N7O17P3)
* NADP+ (C00006, C21H29N7O17P3)
* H+ (C00080, H)
* Androstan-3alpha,17beta-diol (C03852, C19H32O2)
* Dihydrotestosterone (C03917, C19H30O2)

Substrate-product pairs:
* NADPH / NADP+ (RC00001)
* Androstan-3alpha,17beta-diol / Dihydrotestosterone (RC00144)

Pathways:
* Steroid hormone biosynthesis (map00140)
* Metabolic pathways (map01100)

Modules:
* C19-Steroid hormone biosynthesis (androgen backdoor pathway), pregnenolone => androsterone => dihydrotestosterone (M00977)

Enzymes:
* 3alpha-hydroxysteroid 3-dehydrogenase (EC 1.1.1.357)
* 3alpha-hydroxysteroid 3-dehydrogenase (Si-specific) (EC 1.1.1.50)

Orthologs:
* 3alpha-hydroxysteroid 3-dehydrogenase / chlordecone reductase (AKR1C4, K00037): human AKR1C4
* 3alpha-hydroxysteroid 3-dehydrogenase (AKR1C2, K00089): human AKR1C1, AKR1C2
